SPACA9 (chromosome 9 open reading frame 9)
Signalling relations curated in SPIKE. Organism: Homo sapiens.

Interacts with: DDX24 (IP) [PMID 16169070]; SEPHS1 (IP) [PMID 16169070]